RRH (Homo sapiens): relations recorded in Comparative Toxicogenomics Database

RRH is affected by (-)-epigallocatechin 3-gallate [PMID 22079256]; N,N,N',N'-tetrakis(2-pyridylmethyl)ethylenediamine [PMID 19013360]; aristolochic acid A [PMID 33212167]; benzo[a]pyrene [PMID 27901495]; diallyl disulfide [PMID 36758788]; nickel atom [PMID 14575637]; potassium chromate [PMID 22079256]; trichostatin A [PMID 14575637]; zinc sulfate [PMID 19013360].